PGS1, phosphatidylglycerophosphate synthase 1 (Homo sapiens)
============================================================

Lipid-related gene in the LIPID MAPS Proteome Database (LMP006642). Gene ID 9489. UniProt Q32NB8.

Synonyms: -
Alternate names: CDP-diacylglycerol--glycerol-3-phosphate 3-phosphatidyltransferase, mitochondrial; PGP synthase 1
Map Location: 17q25.3
EC Number: 2.7.8.5
Catalytic Activity: CDP-diacylglycerol + sn-glycerol 3-phosphate = CMP + 3(3-sn-phosphatidyl)-sn-glycerol 1-phosphate.
Enzyme Regulation: Activated by calcium and magnesium and inhibited by other bivalent cations.
Function: Functions in the biosynthesis of the anionic phospholipids phosphatidylglycerol and cardiolipin.
Pathway: Phospholipid metabolism; phosphatidylglycerol biosynthesis; phosphatidylglycerol from CDP-diacylglycerol: step 1/2.
Similarity: Belongs to the CDP-alcohol phosphatidyltransferase class-II family.
Similarity: Contains 2 PLD phosphodiesterase domains.
Subcellular Location: Mitochondrion .
KEGG pathways: Glycerophospholipid metabolism; Metabolic pathways
Reactome pathways: Glycerophospholipid biosynthesis; Synthesis of PG
GO function: ATP binding (IEA); CDP-diacylglycerol-glycerol-3-phosphate 3-phosphatidyltransferase activity (ISS); calcium ion binding (ISS)
GO process: cardiolipin biosynthetic process (ISS); diacylglycerol metabolic process (ISS); glycerophospholipid biosynthetic process (TAS); phosphatidylglycerol biosynthetic process (ISS); phospholipid metabolic process (TAS); small molecule metabolic process (TAS)
GO component: endoplasmic reticulum (IDA); mitochondrial inner membrane (TAS); mitochondrion (ISS)
Domains: Phospholipase D, phosphatidylserine synthase type; Phospholipase D-like domain; Phospholipase D/Transphosphatidylase